Schematic illustration of hypothalamic regulation of energy homeostasis
Integrating Thyroid Hormone Signaling in Hypothalamic Control of Metabolism: Crosstalk Between Nuclear Receptors. Soumaya Kouidhi, et al. Int J Mol Sci. 2018 Jul;19(7):2017. PMC6073315, F1

Schematic illustration of hypothalamic regulation of energy homeostasis. Peripheral signals such as leptin and insulin enter the CNS, and act on their specific receptors in key hypothalamic regions that regulate food intake and energy expenditure. Leptin stimulates POMC neurons and inhibits NPY/AgRP neurons in the ARC, resulting in the inhibition of food intake via the action of MC4R-expressing neurons in the PVN, and other brain areas. TH also regulates a number of other metabolic processes by acting on hypothalamic metabolic sensors. Central T3 regulates feeding through mTOR signaling pathway targeting orexigenic and anorexigenic neurons in the ARC, and exerts a negative feedback on TRH and MC4R expression in the PVN. αMSH: melanocyte stimulating hormone; ARC: arcuate nucleus; MC4R: melanocortin 4 receptor; mTOR: mammalian target of rapamycin; Ob-Rb: leptin receptor; NPY: neuropeptide Y; POMC: proopiomelanocortin; PVN: paraventricular nucleus; T3: triiodothyronine; TRH: Thyrotropin-releasing hormone; CRH: corticotropin-releasing hormone; green arrow: activation; red blind-ended arrow: inhibition; solid line: direct action; dashed line: indirect action or other pathway intervention.

Candidate Homo sapiens genes, from OCR of the figure and alias matching: CRH, TRH, MC4R, NPY, AGRP, POMC, MTOR, ARC, PC
Candidate Mus musculus genes, from OCR of the figure and alias matching: Crh, Trh, Mc4r, Npy, Agrp, Mtor, Arc, pc
